SBML model, repository BiGCAT-UM/imd-pathway-curation: WP4225
Converted automatically from a diagram. The converter did not recognize some arrows, so a reaction below may stand for an inhibition or another kind of link.

Overview of pyrimidine metabolism and related diseases. Pyrimidine metabolism is important for the synthesis of thymine, cytosine and uracil, some of the building blocks for DNA and RNA and they also have functions in signal transduction and energy transport. The pathway can be split up in 3 parts, one is the de novo synthesis of pyrimidines, starting with glutamine and ending at UMP. From here the UMP can either be used in the nucleic acid synthesis (up) or broken down to Beta-alanine or (S)-beta-aminoisobutyrate. Disorders in the metabolism of pyrimidine are mostly caused by enzyme defects (highlighted in pink, one disease is depicted in orange, since there appears to be no clinical difference between type 2 and 1 of orotic aciduria, therefore researchers believe that type 2 does not exist officially). The clinical presentation of pyrimidine disorders is very diverse, because of the diversity in biological function. The severity of the disorder is determined by the severity of the defect and the function of the normal enzyme.
Metabolic markers are highlighted in dark purple. Complexes mentioned in pathway are pictured in bottom left corner. The link to the Urea cycle is depicted for clarity.
This pathway was inspired by Chapter 41 of the book of Blau (ISBN 3642403360 (978-3642403361)). Overview of pyrimidine metabolism and related diseases
[-:-] Unknown node in line: BiopaxRef [-:-] Unknown node in line: BiopaxRef [-:-] Unknown node in line: Comment [LABEL:b35c5] Don't know how to process href: http://www.iembase.com/disorder/156 [LABEL:e25d7] Don't know how to process href: http://www.iembase.com/disorder/156 [-:-] Unknown gpml interaction type: mim-translocation [-:-] Unknown gpml interaction type: mim-translocation [-:-] Unknown gpml interaction type: mim-translocation [LINE:idf276bd73] Invalid interaction type. [LINE:id54491615] Invalid interaction type. [LINE:idda744d19] Invalid interaction type. [ARROW:b16c5] Invalid interaction type "ARROW" as an output from reaction. [ARROW:d3bdd] Invalid interaction type "ARROW" as an output from reaction. [ARROW:fab54] Invalid interaction type "ARROW" as an output from reaction. [ARROW:b2486] Invalid interaction type "ARROW" as an output from reaction. [ARROW:fcb3c] Invalid interaction type "ARROW" as an output from reaction. [ARROW:b87ca] Invalid interaction type "ARROW" as an output from reaction. [ARROW:fdc11] Invalid interaction type "ARROW" as an output from reaction. [ARROW:ed522] Invalid interaction type "ARROW" as an output from reaction. [ARROW:f0981] Invalid interaction type "ARROW" as an output from reaction. [ARROW:ec706] Invalid interaction type "ARROW" as an output from reaction. [ARROW:d4daa] Invalid interaction type "ARROW" as an output from reaction. [ARROW:b2172] Invalid interaction type "ARROW" as an output from reaction. [ARROW:fec48] Invalid interaction type "ARROW" as an output from reaction. [ARROW:a5912] Invalid interaction type "ARROW" as an output from reaction. [ARROW:e0326] Invalid interaction type "ARROW" as an output from reaction. [ARROW:f6bb1] Invalid interaction type "ARROW" as an output from reaction. [ARROW:be420] Invalid interaction type "ARROW" as an output from reaction. [ARROW:c4bbd] Invalid interaction type "ARROW" as an output from reaction. [Label:b552e] Label cannot be part of reaction. Tranforming to Unknown [Label:b35c5] Label cannot be part of reaction. Tranforming to Unknown [Label:ddf87] Label cannot be part of reaction. Tranforming to Unknown [Label:e25d7] Label cannot be part of reaction. Tranforming to Unknown [Label:ac8f0] Label cannot be part of reaction. Tranforming to Unknown [Label:dd2b8] Label cannot be part of reaction. Tranforming to Unknown [Label:aecc1] Label cannot be part of reaction. Tranforming to Unknown [Label:ddf0e] Label cannot be part of reaction. Tranforming to Unknown [Label:b17ff] Label cannot be part of reaction. Tranforming to Unknown [Label:fc419] Label cannot be part of reaction. Tranforming to Unknown [Label:c497a] Label cannot be part of reaction. Tranforming to Unknown [Label:bae57] Label cannot be part of reaction. Tranforming to Unknown [Label:d3cc2] Label cannot be part of reaction. Tranforming to Unknown [Label:ffbd4] Label cannot be part of reaction. Tranforming to Unknown [HeterodimerAssociationReaction:eade2] Reaction should contain at least 2 reactants. GraphId: eade2 [HeterodimerAssociationReaction:id69902e50] Reaction should contain at least 2 reactants. GraphId: id69902e50 [HeterodimerAssociationReaction:ba0ee] Reaction should contain at least 2 reactants. GraphId: ba0ee [HeterodimerAssociationReaction:e2df5] Reaction should contain at least 2 reactants. GraphId: e2df5 [HeterodimerAssociationReaction:a19b5] Reaction should contain at least 2 reactants. GraphId: a19b5 [BiopaxReference:e8c] Publication type is not supported.

Compartments: Metabolite (size 1); Mitochondrion (size 1); default (size 1)

Species
- UMPH [default]: symbol species_0; initial 0; EC 3.1.3.5. aka P5N Enzymes and reactions added with info from https://www.omim.org/entry/606224
- Ornithine: symbol species_1; in default; initial 0; CHEBI:46911. (1) charge needed for conversion to take place
- D-methylmalonate
semialdehyde: symbol species_2; in default; initial 0; CHEBI:141212. methylmalonate semialdehyde aka 2-Methyl-3-oxopropanoic acid aka 2-methyl-3-oxopropanoate D configuration == R-annotation in ChEBI
- Orotate: symbol species_3; in default; initial 0; CHEBI:30839
- RR: symbol species_4; in default; initial 0; EC 1.17.4.1
- N-Carbamoyl-beta-alanine: symbol species_5; in default; initial 0; CHEBI:11892. aka 3-(carbamoylamino)propanoate
- RRM2B [default]: symbol species_6; initial 0; UniProt Q7LG56 RRM2B
- beta-alanine-pyruvate 
transaminase: symbol species_7; in default; initial 0; EC 2.6.1.18
- MMSDH: symbol species_8; in default; initial 0; UniProt Q02252 ALDH6A1
- GLS2: symbol species_9; in default; initial 0; UniProt Q9UI32 GLS2
- L-Valine: symbol species_10; in default; initial 0; CHEBI:57762
- UMPH [default]: symbol species_11; initial 0; EC 3.1.3.5. aka P5N Enzymes and reactions added with info from https://www.omim.org/entry/606224
- a9d6c: symbol species_12; in default; initial 0
- dTMP: symbol species_13; in default; initial 0; CHEBI:63528. (2-) charge needed for conversion to take place
- Dihydrouracil: symbol species_14; in default; initial 0; CHEBI:15901
- OMPDC [default]: symbol species_15; initial 0; EC 4.1.1.23
- OPRT [default]: symbol species_16; initial 0; EC 2.4.2.10
- ABAT: symbol species_17; in default; initial 0; UniProt P80404 ABAT
- Beta-alanine: symbol species_18; in default; initial 0; CHEBI:57966. Zwitterion needed for conversion to take place
- Glutamine: symbol species_19; in default; initial 0; CHEBI:58359. Zwitterion needed for conversion to take place
- Thymidine kinase 2 
deficiency: symbol species_20; in default; initial 0; OMIM:609560. aka Mitocondrial DNA Depletion Syndrome (Myopathic Type) DISEASE
- Pyrimidine 5'-nucleotidase I 
deficiency: symbol species_21; in default; initial 0; OMIM:266120. aka UMP Hydrolase Deficiency aka 41.15 (book of Blau) aka Hemolytic Anemia due to Uridine 5-prime Monophosphate Hydrolase Deficiency DISEASE
- Propionyl-CoA: symbol species_22; in default; initial 0; CHEBI:57392
- Glutamate: symbol species_23; in default; initial 0; CHEBI:29985. (1-) charge needed for conversion to take place
- CTP: symbol species_24; in default; initial 0; CHEBI:37563. (4-) charge needed for conversion to take place
- N-Carbamyl-beta-aminoisobutyric acid: symbol species_25; in default; initial 0; CHEBI:74414. aka 3-(carbamoylamino)-2-methylpropanoate (1-) charge needed for conversion to take place
- CDP: symbol species_26; in default; initial 0; CHEBI:58069. (3-) charge needed for conversion to take place
- Cytidine: symbol species_27; in default; initial 0; CHEBI:17562
- f8952: symbol species_28; in default; initial 0
- Uridine: symbol species_29; in default; initial 0; CHEBI:16704
- Dihydrothymine: symbol species_30; in default; initial 0; CHEBI:27468
- PRPP: symbol species_31; in default; initial 0; CHEBI:17111
- dUDP: symbol species_32; in default; initial 0; CHEBI:60471. (3-) charge needed for conversion to take place
- AKT: symbol species_33; in default; initial 0. AKA beta-alanine-alpha-ketoglutarate transaminase
- UTP: symbol species_34; in default; initial 0; CHEBI:46398. (4-) charge needed for conversion to take place
- CMP: symbol species_35; in default; initial 0; CHEBI:60377. (2-) charge needed for conversion to take place
- DHO [default]: symbol species_36; initial 0; EC 3.5.2.3
- + PRPP: symbol species_37; in default; initial 0; CHEBI:17111
- Carbamoyl-phosphate: symbol species_38; in default; initial 0; CHEBI:58228. (2-) charge needed for conversion to take place
- RRM2B [default]: symbol species_39; initial 0; UniProt Q7LG56 RRM2B
- UMPH2 [default]: symbol species_40; initial 0; UniProt Q8TCD5 NT5C. aka NT5C Enzymes and reactions added with info from https://www.omim.org/entry/606224
- TP: symbol species_41; in default; initial 0; UniProt P19971 TYMP
- Beta-aminoisobutyric 
Aciduria: symbol species_42; in default; initial 0; OMIM:210100. aka Beta-aminoisobutyric Aciduria; BAIBA; Hyper-β-aminoisobutyric aciduria;Beta-aminoisobutyrate-pyruvate Transaminase Deficiency DISEASE
- Pyrimidine 5'-nucleotidase
superactivity: symbol species_43; in default; initial 0. http://www.iembase.com/disorder/156 aka UMP Hydrolase Superactivity DISEASE
- OMPDC [default]: symbol species_44; initial 0; EC 4.1.1.23
- CoQ10 - H2 
(reduced): symbol species_45; in default; initial 0; CHEBI:64183
- Beta-ureidopropionase deficiency: symbol species_46; in default; initial 0; OMIM:613161. Dihydropyrimidinuria
- CPS2 [default]: symbol species_47; initial 0; EC 6.3.5.5
- malonate semialdehyde: symbol species_48; in default; initial 0; CHEBI:57700. AKA Beta-ketopropionate Annotated without knowledge of R/S configuration
- DHODH: symbol species_49; in default; initial 0; UniProt Q02127 DHODH
- Uracil: symbol species_50; in default; initial 0; CHEBI:17568
- HCO3-: symbol species_51; in default; initial 0; CHEBI:17544
- Citrulline: symbol species_52; in default; initial 0; CHEBI:57743. Zwitterion needed for conversion to take place
- Transamination and
oxidative reactions: symbol species_53; in default; initial 0
- Dihydroorotate: symbol species_54; in default; initial 0; CHEBI:30864
- Hyper-beta-alaninemia: symbol species_55; in default; initial 0; OMIM:237400. aka Hyper-Beta Alaninaemia, Beta-alanine Alpha-ketoglutarate Transaminase Deficiency DISEASE
- CoQ10: symbol species_56; in default; initial 0; CHEBI:46245
- DHO [default]: symbol species_57; initial 0; EC 3.5.2.3
- CPS1: symbol species_58; in default; initial 0; UniProt P31327 CPS1
- Thymidine: symbol species_59; in default; initial 0; CHEBI:17748
- Acetyl-CoA: symbol species_60; in default; initial 0; CHEBI:15351
- RRM2: symbol species_61; in default; initial 0; UniProt P31350 RRM2
- UDP: symbol species_62; in default; initial 0; CHEBI:58223. (3-) charge needed for conversion to take place
- dUMP: symbol species_63; in default; initial 0; CHEBI:246422. (2-) charge needed for conversion to take place
- RRM1 [default]: symbol species_64; initial 0; UniProt P23921 RRM1
- f7cb7: symbol species_65; in default; initial 0
- TS: symbol species_66; in default; initial 0; UniProt P04818 TYMS
- Dihydroorotate dehydrogenase 
deficiency: symbol species_67; in default; initial 0; OMIM:263750. aka Miller Syndrome DISEASE
- 2-Deoxyuridine: symbol species_68; in default; initial 0; CHEBI:16450
- Riboflavin and CoQ
Disorders: symbol species_69; in default; initial 0
- Thymine: symbol species_70; in default; initial 0; CHEBI:17821
- UMPS-complex: symbol species_71; in default; initial 0; UniProt P11172 UMPS
- Complex: symbol species_72; in Metabolite; initial 0
- Carbamoylaspartate: symbol species_73; in default; initial 0; CHEBI:32814. aka N-carbamoyl-L-aspartate (2-) charge needed for conversion to take place
- Mitochondrial
ribonucleotide 
reductase
subunit 2
deficiency
Type 8B
Type 8A: symbol species_74; in default; initial 0
- b3905: symbol species_75; in default; initial 0
- UMPH1 [default]: symbol species_76; initial 0; UniProt Q9H0P0 NT5C3A. aka P5N1 Enzymes and reactions added with info from https://www.omim.org/entry/606224
- RRM1 [default]: symbol species_77; initial 0; UniProt P23921 RRM1
- DHP: symbol species_78; in default; initial 0; UniProt Q14117 DPYS. AKA DPYS
- Dihydropyrimidine dehydrogenase deficiency: symbol species_79; in default; initial 0; OMIM:274270. aka Thymine-uraciluria DISEASE
- Orotidine: symbol species_80; in default; initial 0; CHEBI:25722
- UP: symbol species_81; in default; initial 0; UniProt Q9UBR1 UPB1. aka UPB1
- ACT [default]: symbol species_82; initial 0; KEGG 2.1.3.2
- Aspartate: symbol species_83; in default; initial 0; CHEBI:29991. (1-) charge needed for conversion to take place
- OTC: symbol species_84; in default; initial 0; UniProt P00480 OTC
- UMPH2 [default]: symbol species_85; initial 0; UniProt Q8TCD5 NT5C. aka NT5C Enzymes and reactions added with info from https://www.omim.org/entry/606224
- NH4+: symbol species_86; in default; initial 0; CHEBI:28938
- b54de: symbol species_87; in default; initial 0
- UMP: symbol species_88; in default; initial 0; CHEBI:57865. (2-) charge needed for conversion to take place
- Urea cycle: symbol species_89; in default; initial 0
- OMP: symbol species_90; in default; initial 0; CHEBI:57538. Orotidylic acid (3-) charge needed for conversion to take place
- (S)-Beta-aminoisobutyrate: symbol species_91; in default; initial 0; CHEBI:57731. aka (R)-3-amino-2-methylpropanoate; myokine, β-aminoisobutyric acid (BAIBA); D form of β-aminoisobutyric acid (D-BAIBA) Zwitterion needed for conversion to take place
- ACT [default]: symbol species_92; initial 0; KEGG 2.1.3.2
- L-BAIBA: symbol species_93; in default; initial 0; CHEBI:58655. L form of β-aminoisobutyric acid (BAIBA)
- Dihydropyrimidinase deficiency: symbol species_94; in default; initial 0; OMIM:222748. aka Dihydropyrimidinuria DISEASE
- Thymidine phosphorylase deficiency: symbol species_95; in default; initial 0; OMIM:603041. aka Mitochondrial Neurogastrointestinal Encephalopathy Syndrome DISEASE
- OPRT [default]: symbol species_96; initial 0; EC 2.4.2.10
- UMPH1 [default]: symbol species_97; initial 0; UniProt Q9H0P0 NT5C3A. aka P5N1 Enzymes and reactions added with info from https://www.omim.org/entry/606224
- TK2: symbol species_98; in default; initial 0; UniProt O00142 TK2
- methylmalonate semialdehyde
dehydrogenase: symbol species_99; in default; initial 0
- DPD: symbol species_100; in default; initial 0; UniProt Q12882 DPYD. AKA DPYD
- c5073: symbol species_101; in default; initial 0
- L-methylmalonate
semialdehyde: symbol species_102; in default; initial 0; CHEBI:62413. methylmalonate semialdehyde aka 2-Methyl-3-oxopropanoic acid aka 2-methyl-3-oxopropanoate L configuration == S-annotation in ChEBI
- AGXT2: symbol species_103; in default; initial 0; UniProt Q9BYV1 AGXT2
- CPS2 [default]: symbol species_104; initial 0; EC 6.3.5.5
- Orotic
aciduria
type II: symbol species_105; in default; initial 0; OMIM:258900. Orotidine-5-monophosphate Decarboxylase Deficiency This disease has been merged with the type 1 deficiency, accoriding to OMIM (the text below is rephrased from there). "Even though Fox et al. (1969) identified an apparent new case of orotic aciduria (which was classified as type II orotic aciduria (Fox et al., 1973)). Given that measured enzyme ratios did not remain consistent, and that this apparent type II case was 'clinically indistinguishable' from a type I case diagnosed by the same team, that no confirmatory report had been found in the forty years since the initial report, and that the
- Ortic
aciduria
type I: symbol species_106; in default; initial 0; OMIM:258900. aka Uridine Monophosphate Synthase Deficiency DISEASE
- CAD-complex: symbol species_107; in default; initial 0; UniProt P27708 CAD

Reactions
1. id80f314dd (biochemical reaction): Thymidine => dTMP + Thymidine kinase 2 
deficiency
   catalyst: TK2
   rhea 19130, PMID 25030255
2. idfce12384 (biochemical reaction): Uridine => Uracil
   rhea 24389
3. b9c22 (catalysis): UMPS-complex => Ortic
aciduria
type I
4. cc3b5 (biochemical reaction): D-methylmalonate
semialdehyde => L-methylmalonate
semialdehyde
   PMID 30823446
5. id3cf22b97 (biochemical reaction): Dihydrothymine => N-Carbamyl-beta-aminoisobutyric acid + Dihydropyrimidinase deficiency
   catalyst: DHP
   rhea 37336
6. idf38ccffd (biochemical reaction): UMP => UDP
   rhea 24401
7. id1c149b88 (biochemical reaction): Uracil => Dihydrouracil + Dihydropyrimidine dehydrogenase deficiency
   catalyst: DPD
   rhea 20191, PMID 15093568
8. id8f6b5e05 (biochemical reaction): dUMP => dUDP
   rhea 30656
9. idda744d19: Dihydroorotate <=> Dihydroorotate
   Translocation
10. ba0ee: DHO [default] (species_36) => CAD-complex
11. id2a5609e4 (biochemical reaction): (S)-Beta-aminoisobutyrate => D-methylmalonate
semialdehyde + Beta-aminoisobutyric 
Aciduria
   catalyst: AGXT2
   rhea 18394, PMID 30823446
12. ab142 (biochemical reaction): L-methylmalonate
semialdehyde => D-methylmalonate
semialdehyde
   PMID 30823446
13. ide3319d1d (biochemical reaction): dUMP => 2-Deoxyuridine
   rhea 28208
14. ide30433f6 (biochemical reaction): Dihydrouracil => N-Carbamoyl-beta-alanine + Dihydropyrimidinase deficiency
   catalyst: DHP
   rhea 16122
15. id9fd28273 (biochemical reaction): Cytidine => Uridine
   rhea 16070
16. id1f228024 (biochemical reaction): OMP => Orotidine
17. id54491615: Carbamoyl-phosphate <=> Carbamoyl-phosphate
18. id3d4b36fe (biochemical reaction): UDP => dUDP + Mitochondrial
ribonucleotide 
reductase
subunit 2
deficiency
Type 8B
Type 8A
   catalysts: RRM2B [default] (species_6), RR
   rhea 28028, PMID 16376858
19. f9758 (biochemical reaction): D-methylmalonate
semialdehyde => Propionyl-CoA
   catalyst: MMSDH
   rhea 20805, PMID 30823446
20. id96a3ec96 (biochemical reaction): CTP => CDP
   rhea 25239
21. id69902e50: CPS2 [default] (species_104) => CAD-complex
22. a19b5: ACT [default] (species_82) => CAD-complex
23. idf276bd73: Orotate <=> Orotate
   Translocation
24. id7ea99148 (biochemical reaction): CDP => CMP
   rhea 11602
25. id7220224d (biochemical reaction): Orotate + PRPP => OMP
   catalyst: OPRT [default] (species_16)
   rhea 10382
26. id31199 (biochemical reaction): Beta-alanine => malonate semialdehyde + Hyper-beta-alaninemia
   catalysts: AKT, beta-alanine-pyruvate 
transaminase
27. idc7892b3 (biochemical reaction): Dihydroorotate + CoQ10 => Orotate + Dihydroorotate dehydrogenase 
deficiency + CoQ10 - H2 
(reduced)
   catalyst: DHODH
   rhea 28692, PMID 31744820
28. eade2: OPRT [default] (species_16) => UMPS-complex
29. id2be8db51 (biochemical reaction): CMP => Cytidine + Pyrimidine 5'-nucleotidase
superactivity + Pyrimidine 5'-nucleotidase I 
deficiency
   catalyst: b54de
   rhea 24676
30. id31201 (biochemical reaction): malonate semialdehyde => Acetyl-CoA
   catalyst: methylmalonate semialdehyde
dehydrogenase
31. id1104ad95 (biochemical reaction): N-Carbamyl-beta-aminoisobutyric acid => (S)-Beta-aminoisobutyrate + Beta-ureidopropionase deficiency
   catalyst: UP
   rhea 37340
32. id94c8a560 (biochemical reaction): Carbamoylaspartate => Dihydroorotate
   catalyst: DHO [default] (species_36)
   rhea 24298
33. id2056fe5 (catalysis): CoQ10 => Riboflavin and CoQ
Disorders
34. iddb8bfb4d (biochemical reaction): UMP => Uridine + Pyrimidine 5'-nucleotidase
superactivity + Pyrimidine 5'-nucleotidase I 
deficiency
   catalyst: f8952
   rhea 29360
35. idbcc14ba (biochemical reaction): N-Carbamoyl-beta-alanine => Beta-alanine + Beta-ureidopropionase deficiency
   catalyst: UP
   rhea 11185, PMID 16541364
36. b4525 (biochemical reaction): L-methylmalonate
semialdehyde => Propionyl-CoA
   catalyst: ABAT
   PMID 30823446
37. d0b56 (biochemical reaction): L-Valine => Transamination and
oxidative reactions
38. ideb7cd446 (catalysis): RRM2B [default] (species_6) => RR
39. id287e0590 (biochemical reaction): Carbamoyl-phosphate + Ornithine => Citrulline
   catalyst: OTC
   rhea 19514
40. id20f5d69f (biochemical reaction): Thymine => Dihydrothymine + Dihydropyrimidine dehydrogenase deficiency
   catalyst: DPD
   rhea 28793
41. idae3778fb (biochemical reaction): 2-Deoxyuridine => Uracil + Thymidine phosphorylase deficiency
   catalyst: TP
   rhea 22825
42. id96f35010 (biochemical reaction): UTP => CTP
   rhea 30337
43. a3a23 (catalysis): CTP => Cytidine
44. id4ea1ba68 (biochemical reaction): UDP => UTP
   rhea 25099
45. id1b4d4529 (biochemical reaction): dUMP => dTMP
   catalyst: TS
   rhea 12105
46. id91ce8b82 (biochemical reaction): NH4+ + HCO3- => Carbamoyl-phosphate
   catalyst: CPS1
   rhea 18030
47. id2f048e90 (biochemical reaction): Glutamine => Glutamate + NH4+
   catalyst: GLS2
   rhea 15890
48. idb2a2b2f7 (biochemical reaction): Thymidine => Thymine + Thymidine phosphorylase deficiency
   catalyst: TP
   rhea 16038
49. ea517 (catalysis): OMPDC [default] (species_15) => Orotic
aciduria
type II
50. idb501537e (biochemical reaction): Carbamoyl-phosphate + Aspartate => Carbamoylaspartate
   catalyst: ACT [default] (species_82)
   rhea 20014
51. e2df5: OMPDC [default] (species_15) => UMPS-complex
52. id33ecbd08 (biochemical reaction): OMP + + PRPP => UMP
   catalyst: OMPDC [default] (species_15)
   rhea 11597
53. e0452 (biochemical reaction): L-BAIBA => L-methylmalonate
semialdehyde
54. id30f01a97 (biochemical reaction): Transamination and
oxidative reactions => L-methylmalonate
semialdehyde
   PMID 30823446
55. idd4a32d31 (biochemical reaction): dTMP => Thymidine
   rhea 19131
56. ida1db4466 (biochemical reaction): Dihydroorotate => Orotate + Dihydroorotate dehydrogenase 
deficiency
   catalyst: DHODH
   rhea 13514
57. ide44bd012 (biochemical reaction): Glutamine + HCO3- => Carbamoyl-phosphate
   catalyst: CPS2 [default] (species_104)
   rhea 18634